Pathway figure: Enrichment of Jak-STAT signaling pathway
Paper: A Drosophila systems model of pentylenetetrazole induced locomotor plasticity responsive to antiepileptic drugs. Farhan Mohammad, et al. BMC Syst Biol. 2009;3:11-11. PMC2657775, F9
Text mining of the figure suggests these Homo sapiens genes: EPO, STAM, PIN1, IL6

Caption: Enrichment of Jak-STAT signaling pathway. Pink boxes indicate CG7583 extended network genes that overrepresent one or more GO processes. For details, see text.
